Ubiquinone Biosynthesis

Functional roles, each with the reactions it catalyses.

Chorismate--pyruvate lyase (EC 4.1.3.40)
  Chorismate => Pyruvate + 4-Hydroxybenzoate (rxn00966)
4-hydroxybenzoate polyprenyltransferase (EC 2.5.1.39)
  4-Hydroxybenzoate + Farnesylfarnesylgeraniol => PPi + 3-Octaprenyl-4-hydroxybenzoate (rxn03893)
  4-Hydroxybenzoate + Solanesyl diphosphate => PPi + Nonaprenyl-4-hydroxybenzoate (rxn05034)
Para-hydroxybenzoate--polyprenyltransferase, mitochondrial precursor (EC 2.5.1.-)
  4-Hydroxybenzoate + Farnesylfarnesylgeraniol => PPi + 3-Octaprenyl-4-hydroxybenzoate (rxn03893)
3-polyprenyl-4-hydroxybenzoate carboxy-lyase (EC 4.1.1.-)
  H+ + 3-Octaprenyl-4-hydroxybenzoate => CO2 + 2-Octaprenylphenol (rxn03393)
3-polyprenyl-4-hydroxybenzoate carboxy-lyase UbiX (EC 4.1.1.-)
  H+ + 3-Octaprenyl-4-hydroxybenzoate => CO2 + 2-Octaprenylphenol (rxn03393)
Ubiquinone biosynthesis monooxygenase UbiB
  NADPH + O2 + H+ + 2-Octaprenylphenol => H2O + NADP + 2-Octaprenyl-6-hydroxyphenol (rxn03394)
3-demethylubiquinol 3-O-methyltransferase (EC 2.1.1.64)
  S-Adenosyl-L-methionine + 2-Octaprenyl-6-hydroxyphenol <=> S-Adenosyl-homocysteine + H+ + 2-Octaprenyl-6-methoxyphenol (rxn03395)
  S-Adenosyl-L-methionine + 2-Octaprenyl-3-methyl-5-hydroxy-6-methoxy-1,4-benzoquinone <=> S-Adenosyl-homocysteine + H+ + Ubiquinone-8 (rxn11946)
2-octaprenyl-6-methoxyphenol hydroxylase (EC 1.14.13.-)
  O2 + 2-Octaprenyl-6-methoxyphenol => H2O + 2-Octaprenyl-6-methoxy-1,4-benzoquinone (rxn12224)
Ubiquinone biosynthesis monooxgenase COQ6 (EC 1.14.13.-)
  O2 + 2-Octaprenyl-6-methoxyphenol => H2O + 2-Octaprenyl-6-methoxy-1,4-benzoquinone (rxn12224)
2-octaprenyl-3-methyl-6-methoxy-1,4-benzoquinol hydroxylase (EC 1.14.13.-)
  NADPH + O2 + H+ + 2-Octaprenyl-3-methyl-6-methoxy-1,4-benzoquinone => H2O + NADP + 2-Octaprenyl-3-methyl-5-hydroxy-6-methoxy-1,4-benzoquinone (rxn04139)

Class: Cofactors, Vitamins, Prosthetic Groups, Pigments > Quinone cofactors